Pathway figure: Salvage pathways for queuine
Paper: Discovery of New Enzymatic Functions and Metabolic Pathways Using Genomic Enzymology Web Tools. Remi Zallot, et al. Curr Opin Biotechnol. ;69:77-90. PMC8238782, F5

Caption: (). Panel A, sequence similarity network for the YhhQ family of transporters, colored to show genome neighborhood context. Panel B, salvage pathway for queuine involving a queuosine hydrolase and a queuine lyase to generate preQ1. Reprinted with permission from Proceedings of the National Academy of Sciences USA.
